6-aminohexanoate oligomer (cpd24459) in ModelSEED biochemistry

formula C24H43N3O5R, charge -1; SMILES *CCCCCC(=O)NCCCCCC(=O)NCCCCCC(=O)NCCCCCC(=O)[O-]

Synonyms: CPD-3923; Nylon-6; [N-(6-aminohexanoyl)]n; a nylon-6 linear oligomer; nylon-6 polymer

MetaCyc CPD-3923, Nylon-6

Consumed in:
- H2O + 6-aminohexanoate oligomer <=> N-(6-Aminohexanoyl)-6-aminohexanoate (rxn23884, EC 3.5.1.117, 3.5.1.46)
- H2O + 6-aminohexanoate oligomer <=> Epsilcapramine (rxn47381)